Reaction: H+ + NADPH + O2 + Benzaldehyde <-> H2O + NADP+ + Benzoate (SABIO-RK)

Pseudomonas fluorescens: 4-hydroxyacetophenone monooxygenase (EC 1.14.13.84).
  NADPH + O2 + Benzaldehyde + H+ => NADP+ + Benzoate + H2O; rate law Michaelis-Menten; recombinant; pH 7.5, 30 °C; Km(Benzaldehyde) 0.0016 ± 0.0002 M, concentration(Benzaldehyde) 0 to 0.016 M, kcat/Km(Benzaldehyde) 1400 M^-1 s^-1, kcat 2.2 ± 0.2 s^-1, concentration(NADPH) 0.00025 M